MNXR203949: reaction in the MetaNetX namespace

Reaction: 3-hydroxyphenylacetate [side 1] = 3-hydroxyphenylacetate [side 2]
Mass and charge balanced. Transport between compartments.
Compounds:
- 3-hydroxyphenylacetate (MNXM1363626; chebi:58149), C8H7O3, charge -1, SMILES O=C([O-])CC1=CC(O)=CC=C1

The same reaction in each source database:
- VMH 3HPHACtex: 3-Hydroxyphenylacetate [extracellular] => 3-Hydroxyphenylacetate [periplasm]
